envR regulon
Escherichia coli K-12 MG1655, CoryneRegNet 7

Regulator gene: b3264, DNA-binding transcriptional repressor EnvR

Repressed targets (2):
Operon starting at b0463
  - acrA (b0463), multidrug efflux pump membrane fusion lipoprotein AcrA: site TACATACATTCACAAATGTATGTA, experimental (RegulonDB)
  - acrB (b0462), multidrug efflux pump RND permease AcrB: experimental (RegulonDB)
